α-linolenic acid
Type: metabolite

Targets:
FFA1 receptor [FFAR1] (agonist, full agonist; pEC50 4.6-5.7; human; PMID 12496284, 12565875, 12629551)
FFA4 receptor [FFAR4] (agonist, full agonist, family selective; pEC50 5.5; human; PMID 22519963)
FFA4 receptor [Ffar4] (agonist, full agonist; pEC50 5.1; rat; PMID 18320172)